Left side:
- a ribonucleoside 5'-diphosphate-alpha-D-glucose [ribonucleoside 5'-diphosphate-α-D-glucose(2−)]: CHEBI:138068; formula C11H19O15P2R, charge -2; SMILES *[C@@H]1O[C@H](COP(=O)([O-])OP(=O)([O-])O[C@H]2O[C@H](CO)[C@@H](O)[C@H](O)[C@H]2O)[C@@H](O)[C@H]1O
- D-glucose 6-phosphate [D-glucopyranose 6-phosphate(2−)]: CHEBI:61548; formula C6H11O9P, charge -2; SMILES O=P([O-])([O-])OC[C@H]1OC(O)[C@H](O)[C@@H](O)[C@@H]1O
Right side:
- alpha,alpha-trehalose 6-phosphate [α,α-trehalose 6-phosphate(2−)]: CHEBI:58429; formula C12H21O14P, charge -2; SMILES O=P([O-])([O-])OC[C@H]1O[C@H](O[C@H]2O[C@H](CO)[C@@H](O)[C@H](O)[C@H]2O)[C@H](O)[C@@H](O)[C@@H]1O
- a ribonucleoside 5'-diphosphate [nucleoside 5'-diphosphate(3−)]: CHEBI:57930; formula C5H8O10P2R, charge -3; SMILES *[C@@H]1O[C@H](COP(=O)([O-])OP(=O)([O-])[O-])[C@@H](O)[C@H]1O
- H(+) [hydron]: CHEBI:15378; formula H, charge 1; SMILES [H+]
Reaction SMILES (left to right): *[C@@H]1O[C@H](COP(=O)([O-])OP(=O)([O-])O[C@H]2O[C@H](CO)[C@@H](O)[C@H](O)[C@H]2O)[C@@H](O)[C@H]1O.O=P([O-])([O-])OC[C@H]1OC(O)[C@H](O)[C@@H](O)[C@@H]1O>>O=P([O-])([O-])OC[C@H]1O[C@H](O[C@H]2O[C@H](CO)[C@@H](O)[C@H](O)[C@H]2O)[C@H](O)[C@@H](O)[C@@H]1O.*[C@@H]1O[C@H](COP(=O)([O-])OP(=O)([O-])[O-])[C@@H](O)[C@H]1O.[H+]
Status: approved, chemically balanced.

Literature: PMID:12473104

These participants make up RHEA:54132: a ribonucleoside 5'-diphosphate-alpha-D-glucose + D-glucose 6-phosphate = alpha,alpha-trehalose 6-phosphate + a ribonucleoside 5'-diphosphate + H(+)
General form of 5 reaction(s):
- GDP-alpha-D-glucose + D-glucose 6-phosphate = alpha,alpha-trehalose 6-phosphate + GDP + H(+) (RHEA:14605)
- D-glucose 6-phosphate + UDP-alpha-D-glucose = alpha,alpha-trehalose 6-phosphate + UDP + H(+) (RHEA:18889)
- ADP-alpha-D-glucose + D-glucose 6-phosphate = alpha,alpha-trehalose 6-phosphate + ADP + H(+) (RHEA:53880)
- CDP-alpha-D-glucose + D-glucose 6-phosphate = alpha,alpha-trehalose 6-phosphate + CDP + H(+) (RHEA:53884)
- TDP-alpha-D-glucose + D-glucose 6-phosphate = 5-methyl-UDP + alpha,alpha-trehalose 6-phosphate + H(+) (RHEA:53888)
